Organism: Escherichia coli O1:K1 / APEC

Sub-pathway: XMP from xanthine
Step 1 of 1: Xanthine-guanine phosphoribosyltransferase, gene gpt (Ecok1_02450), UniProt A1A7U9, EC 2.4.2.-, 2.4.2.22
  guanine + 5-phospho-alpha-D-ribose 1-diphosphate => GMP + diphosphate [RHEA:25424]
  xanthine + 5-phospho-alpha-D-ribose 1-diphosphate => XMP + diphosphate [RHEA:10800]
  hypoxanthine + 5-phospho-alpha-D-ribose 1-diphosphate => IMP + diphosphate [RHEA:17973]
  Cofactors: Mg(2+)
  Location: Cell inner membrane; Peripheral membrane protein
  Function: Purine salvage pathway enzyme that catalyzes the transfer of the ribosyl-5-phosphate group from 5-phospho-alpha-D-ribose 1-diphosphate (PRPP) to the N9 position of the 6-oxopurines guanine and xanthine to form the corresponding ribonucleotides GMP (guanosine 5'-monophosphate) and XMP (xanthosine 5'-monophosphate), with the release of PPi. To a lesser extent, also acts on hypoxanthine.
  Evidence for the pathway: by sequence model

Pathway: XMP biosynthesis via salvage pathway (purine metabolism) in Escherichia coli O1:K1 / APEC.
